Relations of Homo sapiens TARS2 in HumanCyc, through Pathway Commons
Pathway Commons derived these pairs by rule from the database's reactions. Any PMIDs belong to those reactions, and may not test the pair.

TARS2 catalyses a step that follows the step catalysed by SLC1A4.
TARS2 catalyses a step that precedes the step catalysed by AK1; AK2; AK3 [PMID 218813, 15779907]; AK4; AK5 [PMID 10215863]; AK7; AK8; AMPD1; AMPD2 [PMID 7646062, 15646034]; AMPD3; NT5C1A [PMID 8967393, 11133996]; NT5C1B; NT5C2; NT5C3A; NT5E.